Pathway: Carbohydrate degradation
Organism: Mycobacterium tuberculosis (strain CDC 1551 / Oshkosh)

Class: Carbohydrate degradation

Member: Ribulose-phosphate 3-epimerase, gene rpe (MT1452), UniProt P9WI50, EC 5.1.3.1
  D-ribulose 5-phosphate = D-xylulose 5-phosphate [RHEA:13677]
  Cofactors: a divalent metal cation
  Function: Catalyzes the reversible epimerization of D-ribulose 5-phosphate to D-xylulose 5-phosphate.
  Evidence for the pathway: by sequence model
